nitrogen regulatory protein P-II 2
KEGG ortholog K04752
Symbol: glnK

Functional classification
* KEGG Orthology (KO) > Not Included in Pathway or Brite > Unclassified: genetic information processing > Transcription

Genes in model organisms
* Escherichia coli K-12 MG1655: glnK
* Pseudomonas aeruginosa PAO1: glnK

Cross-references
* COG: COG0347

References
* van Heeswijk WC et al. An alternative PII protein in the regulation of glutamine synthetase in Escherichia coli. Mol Microbiol 21:133-46 (1996) PMID:8843440
